Pathway figure: The insulin-signaling pathway
Paper: Variants of Insulin-Signaling Inhibitor Genes in Type 2 Diabetes and Related Metabolic Abnormalities. Carlo de Lorenzo, et al. Int J Genomics. 2013;2013:376454. PMC3674720, F1
Text mining of the figure suggests these Homo sapiens genes: IRS1, TRIB3, FYN, CRK, MTOR, BAD

Caption: Schematic representation of the insulin-signaling pathway. Dashed light-blue line borders indicate insulin-signaling inhibitor proteins. PTPRF = protein tyrosine phosphatase receptor type F; ENPP1 = ectonucleotide pyrophosphatase/phosphodiesterase 1; PTPN1 = protein tyrosine phosphatase nonreceptor type 1; IRS = insulin receptor substrate; PI3K = phosphoinositides 3 kinase; nck = noncatalytic region of tyrosine kinase adaptor protein 1; INPPL1 = inositol polyphosphate phosphatase-like 1; TRIB3 = tribbles homolog 3; mTOR = mammalian target of rapamycin; Foxo = forkhead box protein O1; BAD = Bcl-2-associated death promoter; PHAS-I = phosphorylated heat-and acid-stable protein regulated by insulin; and p70S6K = p70-ribosomal S6 kinase.
